smyhc2 (ZFIN:ZDB-GENE-070822-12)
GO-CAM causal activity model. Organism: Danio rerio.

Annotated activities:
- smyhc2 acts causally upstream of or within slow-twitch skeletal muscle fiber contraction [genetic interaction: PMID 22075003]